# hsa-miR-342-5p

Organism: Homo sapiens
Source: miRTarBase
Content: experimentally tested microRNA to target interactions; genes are those of the organism named

Repressed targets with strong evidence (2):
- ENG (endoglin): Luciferase reporter assay (site CACCCC); PMID 26857067
- NAA10 (N-alpha-acetyltransferase 10, NatA catalytic subunit): Luciferase reporter assay, qRT-PCR, Western blot (site GCCCCAUCCCCUCCUCACCCCAC, GCCCCAUCCCCUCCUCGCACAAC); PMID 26646451

Weak evidence from CLASH, PMID 23622248 (29):
AKR1B1 ANKRD12 ATRX BCLAF1 CCNE1 DDX1 EIF3D ELP3 GAPDH JADE1 KIF7 MCMBP MMACHC MT-ND2 NFE2L1 NUFIP2 PPIA PRRC2C PSMC1 PTPRG RIPOR1 RNPS1 ROBO2 SMARCA4 TBC1D22A
TMEM109 UCP3 USP36 VPS13D

Weak evidence from HITS-CLIP, PMID 19536157 (2):
ELN, FXN

Weak evidence from HITS-CLIP, PMID 23313552 (5):
- APOL6 (apolipoprotein L6)
- ATXN2 (ataxin 2)
- NPR1 (natriuretic peptide receptor 1)
- RHOBTB3 (Rho related BTB domain containing 3)
- SMC1A (structural maintenance of chromosomes 1A)

Weak evidence from HITS-CLIP, PMID 23824327 (4):
- CRLF1 (cytokine receptor like factor 1)
- CACUL1 (CDK2 associated cullin domain 1)
- LRTOMT (leucine rich transmembrane and O-methyltransferase domain containing)
- RIF1 (replication timing regulatory factor 1)

Weak evidence from HITS-CLIP, PMID 24906430 (2):
GLI2, MAPK10

Weak evidence from HITS-CLIP, PMID 27418678 (2):
- MAF (MAF bZIP transcription factor)
- NMNAT2 (nicotinamide nucleotide adenylyltransferase 2)

Weak evidence from HITS-CLIP, PMID 28735896 (2):
- ITPA (inosine triphosphatase)
- SLC66A2 (solute carrier family 66 member 2)

Weak evidence from PAR-CLIP, PMID 20371350 (3):
- MICAL2 (microtubule associated monooxygenase, calponin and LIM domain containing 2)
- YKT6 (YKT6 vesicular SNARE protein)
- TOB2 (transducer of ERBB2, 2)

Weak evidence from PAR-CLIP, PMID 21572407 (4):
- ADM (adrenomedullin)
- JARID2 (jumonji and AT-rich interaction domain containing 2)
- MARCHF9 (membrane associated ring-CH-type finger 9)
- VANGL2 (VANGL planar cell polarity protein 2)

Weak evidence from PAR-CLIP, PMID 22012620 (2):
HMX2 PFN1

Weak evidence from PAR-CLIP, PMID 22100165 (1):
ZFP3

Weak evidence from PAR-CLIP, PMID 23446348 (7):
LEAP2, H2AC21, DNAJC8, ZNF321P, GLRX, H3-4, SETBP1

Weak evidence from PAR-CLIP, PMID 23592263 (30):
ASB6, BMP2, CABP4, CDH6, COX10, CSTF2, CYP11A1, CYP2W1, DDX39B, EPN1, FOXRED2, HDGF, KLHDC8A, MDM4, MID1IP1, MUC17, NAA50, PRRC2B, REXO1, SEC22C, SETD1B, SPATA6, TIMCC, TMED10, TMEM43,
TRIM28, UBTF, UCK1, UQCRH, ZBTB7A

Weak evidence from PAR-CLIP, PMID 24398324 (4):
PLCG2, NCOA3, USH1G, ZNF385A

Weak evidence from PAR-CLIP, PMID 26701625 (27):
- ARL2 (ARF like GTPase 2)
- CBX6 (chromobox 6)
- CCND1 (cyclin D1)
- CHERP (calcium homeostasis endoplasmic reticulum protein)
- ESS2 (ess-2 spliceosome associated protein)
- FBRS (fibrosin)
- FBXL18 (F-box and leucine rich repeat protein 18)
- GINS3 (GINS complex subunit 3)
- GPS1 (G protein pathway suppressor 1)
- IP6K1 (inositol hexakisphosphate kinase 1)
- LMNB2 (lamin B2)
- MLLT1 (MLLT1 super elongation complex subunit)
- MLX (MAX dimerization protein MLX)
- MPP2 (MAGUK p55 scaffold protein 2)
- PABPN1 (poly(A) binding protein nuclear 1)
- PLEKHM1 (pleckstrin homology and RUN domain containing M1)
- PPP1R9B (protein phosphatase 1 regulatory subunit 9B)
- R3HDM4 (R3H domain containing 4)
- RPS6KA4 (ribosomal protein S6 kinase A4)
- SCAMP4 (secretory carrier membrane protein 4)
- SELENON (selenoprotein N)
- SH3BP1 (SH3 domain binding protein 1)
- SKI (SKI proto-oncogene)
- SPRY4 (sprouty RTK signaling antagonist 4)
- SREBF1 (sterol regulatory element binding transcription factor 1)
- TCF3 (transcription factor 3)
- TOR2A (torsin family 2 member A)

Weak evidence from PAR-CLIP, PMID 27292025 (2):
- RHOB (ras homolog family member B)
- RAB5C (RAB5C, member RAS oncogene family)
